Organism: Akkermansia muciniphila (strain ATCC BAA-835 / DSM 22959 / JCM 33894 / BCRC 81048 / CCUG 64013 / CIP 107961 / Muc)

Sub-pathway: L-histidine from 5-phospho-alpha-D-ribose 1-diphosphate
Step 5 of 9: Imidazole glycerol phosphate synthase subunit HisF, gene hisF (Amuc_0804), UniProt B2UQA2, EC 4.3.2.10
  5-[(5-phospho-1-deoxy-D-ribulos-1-ylimino)methylamino]-1-(5-phospho-beta-D-ribosyl)imidazole-4-carboxamide + L-glutamine = D-erythro-1-(imidazol-4-yl)glycerol 3-phosphate + 5-amino-1-(5-phospho-beta-D-ribosyl)imidazole-4-carboxamide + L-glutamate + H(+) [RHEA:24793]
  Location: Cytoplasm
  Function: IGPS catalyzes the conversion of PRFAR and glutamine to IGP, AICAR and glutamate. The HisF subunit catalyzes the cyclization activity that produces IGP and AICAR from PRFAR using the ammonia provided by the HisH subunit.
  Evidence for the pathway: by sequence model
Step 6 of 9: Imidazoleglycerol-phosphate dehydratase, gene hisB (Amuc_1474), UniProt B2UL23, EC 4.2.1.19
  D-erythro-1-(imidazol-4-yl)glycerol 3-phosphate = 3-(imidazol-4-yl)-2-oxopropyl phosphate + H2O [RHEA:11040]
  Location: Cytoplasm
  Evidence for the pathway: by sequence model
Step 7 of 9: Histidinol-phosphate aminotransferase, gene hisC (Amuc_2138), UniProt B2UPR9, EC 2.6.1.9
  L-histidinol phosphate + 2-oxoglutarate = 3-(imidazol-4-yl)-2-oxopropyl phosphate + L-glutamate [RHEA:23744]
  Cofactors: pyridoxal 5'-phosphate
  Evidence for the pathway: by sequence model

Pathway: L-histidine biosynthesis (amino-acid biosynthesis) in Akkermansia muciniphila (strain ATCC BAA-835 / DSM 22959 / JCM 33894 / BCRC 81048 / CCUG 64013 / CIP 107961 / Muc).
